PD-0200347
Canis lupus familiaris, Comparative Toxicogenomics Database, MeSH C497431

PD-0200347 results in decreased expression of protein:
- MMP1, MMP13, MMP3, NOS2 (PMID 15693013)

PD-0200347 results in decreased expression of mRNA:
- MMP13 (PMID 15693013)
